Equation: dimethyl sulfide + NADH + O2 + H(+) = dimethyl sulfoxide + NAD(+) + H2O
Participants:
- dimethyl sulfide: CHEBI:17437; formula C2H6S, charge 0; SMILES CSC
- NADH [NADH(2−)]: CHEBI:57945; formula C21H27N7O14P2, charge -2; SMILES NC(=O)C1=CN([C@@H]2O[C@H](COP(=O)([O-])OP(=O)([O-])OC[C@H]3O[C@@H](n4cnc5c(N)ncnc54)[C@H](O)[C@@H]3O)[C@@H](O)[C@H]2O)C=CC1
- O2 [dioxygen]: CHEBI:15379; formula O2, charge 0; SMILES O=O
- H(+) [hydron]: CHEBI:15378; formula H, charge 1; SMILES [H+]
- dimethyl sulfoxide: CHEBI:28262; formula C2H6OS, charge 0; SMILES CS(C)=O
- NAD(+) [NAD(1−)]: CHEBI:57540; formula C21H26N7O14P2, charge -1; SMILES NC(=O)c1ccc[n+]([C@@H]2O[C@H](COP(=O)([O-])OP(=O)([O-])OC[C@H]3O[C@@H](n4cnc5c(N)ncnc54)[C@H](O)[C@@H]3O)[C@@H](O)[C@H]2O)c1
- H2O [water]: CHEBI:15377; formula H2O, charge 0; SMILES O
Reaction SMILES (left to right): CSC.NC(=O)C1=CN([C@@H]2O[C@H](COP(=O)([O-])OP(=O)([O-])OC[C@H]3O[C@@H](N4C=NC5=C4N=CN=C5N)[C@H](O)[C@@H]3O)[C@@H](O)[C@H]2O)C=CC1.O=O.[H+]>>CS(C)=O.NC(=O)C1=CC=C[N+]([C@@H]2O[C@H](COP(=O)([O-])OP(=O)([O-])OC[C@H]3O[C@@H](N4C=NC5=C4N=CN=C5N)[C@H](O)[C@@H]3O)[C@@H](O)[C@H]2O)=C1.[H]O[H]
Status: approved, chemically balanced.

Literature: PMID:9345770, PMID:26300166

Enzyme classification: EC 1.14.13.245, assimilatory dimethylsulfide S-monooxygenase
Gene Ontology function: GO:0103001 dimethylsulfoxide oxygenase activity
Cross-references: MetaCyc RXN-20073
Rhea entry RHEA:57960.
